Cyproheptadine
Canis lupus familiaris, Comparative Toxicogenomics Database, MeSH D003533

Effects on cell and tissue processes:
- Cyproheptadine inhibits the reaction [Norepinephrine results in increased vasoconstriction], in Leg, Skin, Blood Vessels (PMID 6627607)
- Cyproheptadine inhibits the reaction [Norepinephrine results in increased vasoconstriction], in Leg, Muscle, Skeletal, Blood Vessels (PMID 6627607)
- Cyproheptadine inhibits the reaction [Serotonin results in increased vasoconstriction], in Leg, Skin, Blood Vessels (PMID 6627607)
